Lithocholic Acid
Sus scrofa, Comparative Toxicogenomics Database, MeSH D008095

Lithocholic Acid results in increased activity of protein:
- ACHE (PMID 3697337)

Lithocholic Acid affects the expression of protein:
- LRP2 (PMID 15375181)

Interactions in context:
- Lithocholic Acid binds to and results in increased activity of LRP2 protein (PMID 15375181)
